BAG6: pathway-derived functional interactions
Reactome functional interaction network. Organism: Homo sapiens.

BAG6 is acted on by [catalysis, same complex, shared input] ALDH3A2, CYB5A, EMD, GET3, HMOX1, OTOF, SEC61B, SEC61G, SERP1, STX1A, STX5, UBE2J2, VAMP2, VAPA.
BAG6 is acted on by [expression control] EGR1, EP300, ETS1, GABPA, MYC, SIN3A.
BAG6 is functionally linked, without direction, to [same complex, shared input] APP, PRNP, SGTA.
BAG6 is functionally linked, without direction, to [same complex] GET4, UBL4A.